beta-1,3-N-acetylgalactosaminyltransferase 2
KEGG ortholog K09654
Symbol: B3GALNT2
EC: 2.4.1.313

Reactions catalysed:
* UDP-N-acetyl-D-galactosamine + G00025 <=> UDP + G13023 (R07614)
* 3-O-[N-Acetyl-beta-D-glucosaminyl-(1->4)-alpha-D-mannosyl]-L-threonyl-[protein] + UDP-N-acetyl-D-galactosamine <=> 3-O-[N-Acetyl-beta-D-galactosaminyl-(1->3)-N-acetyl-beta-D-glucosaminyl-(1->4)-alpha-D-mannosyl]-L-threonyl-[protein] + UDP (R10620)
* G13087 + UDP-N-acetyl-D-galactosamine <=> O-mannose core M3 + UDP (R12292)

Pathways:
* Mannose type O-glycan biosynthesis (map00515)
* Metabolic pathways (map01100)

Modules:
* O-glycan biosynthesis, mannose type (core M3) (M00872)

Diseases:
* Muscular dystrophy-dystroglycanopathy type A (H00120)
* Muscular dystrophy-dystroglycanopathy (H02307)

Functional classification:
* KEGG Orthology (KO) > Brite Hierarchies > Protein families: metabolism > Glycosyltransferases
* Enzymes > 2. Transferases > 2.4  Glycosyltransferases > 2.4.1  Hexosyltransferases > 2.4.1.313  protein O-mannose beta-1,3-N-acetylgalactosaminyltransferase
* Glycosyltransferases > Glycan extension > Wide specificity
* Glycosyltransferase reactions [br08203.html] > N-Acetylgalactosaminyltransferase reactions

Genes in model organisms:
* Homo sapiens (human): B3GALNT2
* Mus musculus (house mouse): B3galnt2
* Rattus norvegicus (rat): B3galnt2
* Danio rerio (zebrafish): b3galnt2

Cross-references:
* CAZy: GT31

References:
* Yoshida-Moriguchi T et al. SGK196 is a glycosylation-specific O-mannose kinase required for dystroglycan function. Science 341:896-9 (2013) doi:10.1126/science.1239951
